SPOP: innate immunity interactions
Curated in InnateDB. Organism: Homo sapiens.

- DAXX interacts with SPOP (physical association). affinity chromatography technology, PMID 15240113; coimmunoprecipitation, epithelial cell, embryonic kidney cell line, PMID 21988832; affinity chromatography technology, PMID 16524876; affinity chromatography technology, PMID 21988832
- MYD88 interacts with SPOP (physical association). pull down, epithelial cell, embryonic kidney cell line, PMID 21988832; coimmunoprecipitation, epithelial cell, embryonic kidney cell line, PMID 21988832; affinity chromatography technology, PMID 21988832
- SPOP physically interacts with TRAF1 (physical interaction). gst pull down, PMID 11279055; pull down, PMID 11279055
- TRAF6 physically interacts with SPOP (physical interaction). gst pull down, PMID 11279055; pull down, PMID 11279055